cdx4 (ZFIN:ZDB-GENE-980526-330)
Organism: Danio rerio
Type: Gene Ontology causal activity model

Annotated activities:
- cdx4 has DNA binding [PMID 13679919]
- cdx4 has chromatin binding [PMID 24286030]
- cdx4 acts causally upstream of or within rostrocaudal neural tube patterning [PMID 17079270]
- cdx4 acts causally upstream of or within somitogenesis [PMID 15708563]
- cdx4 acts causally upstream of or within pronephros development [PMID 17953490]
- cdx4 acts causally upstream of or within regulation of gene expression [PMID 26335559]
- cdx4 acts causally upstream of or within pancreas development [PMID 18234725]
- cdx4 acts causally upstream of or within pancreatic D cell differentiation [PMID 28327131]
- cdx4 acts causally upstream of or within anterior/posterior pattern specification [PMID 18234725]
- cdx4 acts causally upstream of or within embryonic foregut morphogenesis [PMID 18234725]
- cdx4 acts causally upstream of or within retinoic acid receptor signaling pathway [PMID 17953490]
- cdx4 acts causally upstream of or within anterior/posterior axis specification [PMID 16457800]
- cdx4 acts causally upstream of or within post-anal tail morphogenesis [PMID 9007236]
- cdx4 acts causally upstream of or within hemopoiesis [PMID 16457800]
- cdx4 acts causally upstream of or within hindbrain-spinal cord boundary formation [PMID 17507415]